One subsystem of iECW_1372, a genome-scale metabolic model of Escherichia coli W: 21 reactions and 5 genes.

reaction | equation | compartment | EC | gene rule | PMID
3 Phospho D glycerate transport via diffusion extracellular to periplasm | 3-Phospho-D-glycerate [extracellular space] ⇌ 3-Phospho-D-glycerate [periplasm] | several | - | ariR or mak | -
Citrate transport via diffusion extracellular to periplasm | Isocitrate [extracellular space] ⇌ Isocitrate [periplasm] | several | - | ariR or mak | -
L cystine transport via diffusion extracellular to periplasm | L Cystine [extracellular space] ⇌ L Cystine [periplasm] | several | - | ariR or mak | -
D Tagatose transport via diffusion extracellular to periplasm | D-Tagatose [extracellular space] ⇌ D-Tagatose [periplasm] | several | - | ariR or mak | -
D Glycerate 2 phosphate transport via diffusion extracellular to periplasm | D-Glycerate 2-phosphate [extracellular space] ⇌ D-Glycerate 2-phosphate [periplasm] | several | - | ariR or mak | -
Oxaloacetate transport via diffusion extracellular to periplasm | Oxaloacetate [extracellular space] ⇌ Oxaloacetate [periplasm] | several | 5.3.2.2 | ariR or mak | -
Tetrathionate transport via diffusion extracellular to periplasm | Tetrathionate [extracellular space] ⇌ Tetrathionate [periplasm] | several | - | ariR or mak | -
Formamide transport via diffusion extracellular to periplasm | Formamide [extracellular space] ⇌ Formamide [periplasm] | several | - | ariR or mak | -
Salmochelin SX via diffusion extracellular to periplasm | Salmochelin-SX [extracellular space] ⇌ Salmochelin-SX [periplasm] | several | - | ariR or mak | -
Cisaconitat transport via diffusion extracellular to periplasm | Cis-Aconitate [extracellular space] ⇌ Cis-Aconitate [periplasm] | several | - | ariR or mak | -
Salicin transport transport via diffusion extracellular to periplasm | Salicin [extracellular space] ⇌ Salicin [periplasm] | several | - | ariR or ydgJ or mak | -
Salicin transport via permease | Salicin [periplasm] → Salicin [cytosol] | several | - | bcgH | -
Aminoimidazole riboside transport via diffusion extracellular to periplasm | Aminoimidazole-riboside [extracellular space] ⇌ Aminoimidazole-riboside [periplasm] | several | - | ariR or mak | -
Sucrose transport via permease | Sucrose [periplasm] → Sucrose [cytosol] | several | - | yeeX | -
Deoxyribose transport via diffusion extracellular to periplasm | Deoxyribose [extracellular space] ⇌ Deoxyribose [periplasm] | several | - | ariR or mak | -
AEP transport via diffusion extracellular to periplasm | 2-Aminoethylphosphonate [extracellular space] ⇌ 2-Aminoethylphosphonate [periplasm] | several | - | ariR or mak | -
Cellobiose transport transport via diffusion extracellular to periplasm | Cellobiose [extracellular space] ⇌ Cellobiose [periplasm] | several | - | ariR or ydgJ or mak | -
Cellobiose transport via permease | Cellobiose [periplasm] → Cellobiose [cytosol] | several | - | bcgH | -
Raffinose transport transport via diffusion extracellular to periplasm | Raffinose [extracellular space] ⇌ Raffinose [periplasm] | several | - | ariR or ydgJ or mak | -
3 hydroxyphenylacetic acid transport via diffusion extracellular to periplasm | 3 Hydroxyphenylacetic acid [extracellular space] ⇌ 3 Hydroxyphenylacetic acid [periplasm] | several | - | ariR or ydgJ or mak | -
D Galactosamine transport transport via diffusion extracellular to periplasm | D Galactosamine [extracellular space] ⇌ D Galactosamine [periplasm] | several | - | ariR or ydgJ or mak | -

Genes: ariR, mak, ydgJ, yeeX, bcgH

Subsystem: Transport Outer Membrane Porin